Reaction: NAD(P) (MNXM137) + Reduced-Quinones (MNXM681097) = NAD(P)H (MNXM162231) + a quinone (MNXM2499)
Not balanced or not checked.

The same reaction in each source database:
- ModelSEED: H+ + NADH-P-OR-NOP + Quinones = NAD-P-OR-NOP + Reduced-Quinones

Names: quinone reductase; DT-diaphorase; NAD(P)H dehydrogenase; NAD(P)H dehydrogenase (quinone); NAD(P)H menadione reductase; NAD(P)H-quinone dehydrogenase; NAD(P)H-quinone oxidoreductase; NAD(P)H2 dehydrogenase (quinone); NAD(P)H: (quinone-acceptor)oxidoreductase; NAD(P)H: menadione oxidoreductase; NAD(P)H:(quinone-acceptor) oxidoreductase; NAD(P)H:quinone oxidoreductase; NADH-menadione reductase; NQO1; NQOR-RXN.c; QR1; dehydrogenase, reduced nicotinamide adenine dinucleotide (phosphate, quinone); diaphorase; flavoprotein NAD(P)H-quinone reductase; menadione oxidoreductase; menadione reductase; naphthoquinone reductase; p-benzoquinone reductase; phylloquinone reductase; reduced NAD(P)H dehydrogenase; reduced nicotinamide-adenine dinucleotide (phosphate) dehydrogenase; viologen accepting pyridine nucleotide oxidoreductase; vitamin K reductase; vitamin-K reductase; NQOR-RXN.d
EC numbers: 1.6.5.2 (NAD(P)H dehydrogenase (quinone))
Source identifiers: ModelSEED rxn20291, ModelSEED rxn20367
MetaNetX MNXR175606
